# NrdR regulon

Organism: Marinobacter sp. ELB17
Source: RegPrecise 3
Regulator type: Transcription factor
Regulation mode: repressor
Size: 4 genes in 2 operons
Method: comparative genomics reconstruction; positions are relative to the first gene's start codon

Regulated operons:
- nrdA-nrdB. Sites: TTCCCGTATATAGTGT at -415 (score 4); ATACCAGATGTAGTGA at -383 (score 4.2). Genes: nrdA (MELB17_00905): Ribonucleotide reductase of class Ia (aerobic), alpha subunit (EC 1.17.4.1); nrdB (MELB17_00910): Ribonucleotide reductase of class Ia (aerobic), beta subunit (EC 1.17.4.1).
- nrdJa-nrdJa. Sites: ACACTACATCCTGTTA at -207 (score 4.5); GACCTATATGTAGGAC at -175 (score 3.4). Genes: nrdJa (MELB17_11133): Ribonucleotide reductase of class II (coenzyme B12-dependent) (EC 1.17.4.1); nrdJa (MELB17_11128): Ribonucleotide reductase of class II (coenzyme B12-dependent), alpha subunit (EC 1.17.4.1).

Biological process: Deoxyribonucleotide biosynthesis
Effector: Deoxyribonucleotides
Regulator family: NrdR
Regulator locus tag: MELB17_19666
Regulog: NrdR - Oceanospirillales/Alteromonadales
